Pathway figure: Gibberellin biosynthesis pathway in populus roots in response to 2.5 μM TSA treatment
Paper: Identification of genes regulated by histone acetylation during root development in Populus trichocarpa. Xujun Ma, et al. BMC Genomics. 2016;17:96. PMC4743431, F9

Caption: Gibberellin biosynthesis pathway in populus roots in response to 2.5 μM TSA treatment. The expression of four genes encoding enzymes catalyzing GA biosynthesis (marked with green) was down-regulated on exposure to 2.5 μM TSA for 2 weeks
